Organism: Homo sapiens
Source: CellChatDB v2

Ligand -> receptor pairs (+ joins subunits):
XCL1 -> XCR1 (secreted signaling; KEGG: hsa04060)
XCL2 -> XCR1 (secreted signaling; KEGG: hsa04060)

Ligand-side genes: XCL1 (Lymphotactin); XCL2 (Cytokine SCM-1 beta)
Receptor genes: XCR1 (Chemokine XC receptor 1)

Signalling family: XCR signalling